1-oleoyl-2-acetylglycerol
Homo sapiens, Comparative Toxicogenomics Database, MeSH C038237

1-oleoyl-2-acetylglycerol results in increased expression of mRNA:
- FGG (PMID 2440878)

1-oleoyl-2-acetylglycerol results in increased activity of protein:
- TRPC3 (PMID 16522635)

Interactions in context:
- 1-oleoyl-2-acetylglycerol inhibits the reaction [APOA1 protein affects the reaction [ABCA1 protein results in increased transport of Cholesterol]] (PMID 16118212)
- 1-oleoyl-2-acetylglycerol results in increased phosphorylation of and results in decreased expression of ABCA1 protein (PMID 16118212)
- INS protein affects the susceptibility to 1-oleoyl-2-acetylglycerol (PMID 22031853)
- 1-oleoyl-2-acetylglycerol affects the reaction [TRPC3 protein affects the transport of Calcium] (PMID 17351372)
- 1-oleoyl-2-acetylglycerol promotes the reaction [TRPC3 protein results in increased transport of Barium] (PMID 11042129)
- 1-oleoyl-2-acetylglycerol promotes the reaction [TRPC3 protein results in increased transport of Calcium] (PMID 12700192)
- TRPC4 protein affects the reaction [1-oleoyl-2-acetylglycerol results in increased transport of Strontium] (PMID 11830588)
- 1-oleoyl-2-acetylglycerol affects the reaction [TRPC5 protein affects the transport of Calcium] (PMID 17351372)
- Gadolinium inhibits the reaction [TRPM6 protein affects the reaction [1-oleoyl-2-acetylglycerol results in increased transport of Calcium]] (PMID 11988098)
- Lanthanum inhibits the reaction [TRPM6 protein affects the reaction [1-oleoyl-2-acetylglycerol results in increased transport of Calcium]] (PMID 11988098)
- TRPM6 protein affects the reaction [1-oleoyl-2-acetylglycerol results in increased transport of Barium] (PMID 11988098)
- TRPM6 protein affects the reaction [1-oleoyl-2-acetylglycerol results in increased transport of Calcium] (PMID 11988098)
- TRPM6 protein affects the reaction [1-oleoyl-2-acetylglycerol results in increased transport of Strontium] (PMID 11988098)

Effects on cell and tissue processes:
- [1-oleoyl-2-acetylglycerol co-treated with Oxygen deficiency] results in increased calcium ion import, in Pulmonary Artery, Myocytes, Smooth Muscle, Cell Line (PMID 30831131)
- fasudil inhibits the reaction [[1-oleoyl-2-acetylglycerol co-treated with Oxygen deficiency] results in increased calcium ion import], in Pulmonary Artery, Myocytes, Smooth Muscle, Cell Line (PMID 30831131)
- HIF1A protein affects the reaction [[1-oleoyl-2-acetylglycerol co-treated with Oxygen deficiency] results in increased calcium ion import], in Pulmonary Artery, Myocytes, Smooth Muscle, Cell Line (PMID 30831131)
- RHOA protein affects the reaction [[1-oleoyl-2-acetylglycerol co-treated with Oxygen deficiency] results in increased calcium ion import], in Pulmonary Artery, Myocytes, Smooth Muscle, Cell Line (PMID 30831131)
- ROCK2 protein affects the reaction [[1-oleoyl-2-acetylglycerol co-treated with Oxygen deficiency] results in increased calcium ion import], in Pulmonary Artery, Myocytes, Smooth Muscle, Cell Line (PMID 30831131)
- Y 27632 inhibits the reaction [[1-oleoyl-2-acetylglycerol co-treated with Oxygen deficiency] results in increased calcium ion import], in Pulmonary Artery, Myocytes, Smooth Muscle, Cell Line (PMID 30831131)
- 1-oleoyl-2-acetylglycerol affects cellular calcium ion homeostasis, in Kidney Tubules, Proximal, Cell Line, Intracellular Space (PMID 31054997)
- SAR7334 inhibits the reaction [1-oleoyl-2-acetylglycerol affects cellular calcium ion homeostasis], in Kidney Tubules, Proximal, Cell Line, Intracellular Space (PMID 31054997)
